Caption: Metabolic pathway in individuals with PKU: Absence or severe reduction of PAH with normal BH4 resulting in accumulation of Phe and reduction of Tyr.BH4 —tetrahydrobiopterin, PAH—phenylalanine hydroxylase, Phe—phenylalanine, PKU—phenylketonuria, Tyr—tyrosine.
Paper: Caring for children with phenylketonuria. Linda Casey. Can Fam Physician. 2013 Aug;59(8):837-840. PMC3743692, F2
Pathway figure: Caring for children with phenylketonuria
